Caption: Glycogen metabolism integrated to glycolytic pathways and TAG biosynthesis in the oleaginous R. jostii RHA1. Proteins in red showed significantly high abundance under TAG-accumulating conditions, whereas proteins in blue exhibited high abundance in both, growth and TAG-accumulating conditions, in the label-free proteome (). Orange arrows indicate the ED pathway reactions. Yellow boxes denote activator metabolites while green ones indicate inhibitory metabolites of the ADP-Glc PPase from R. jostii RHA1.
Paper: On the Kinetic and Allosteric Regulatory Properties of the ADP-Glucose Pyrophosphorylase from Rhodococcus jostii: An Approach to Evaluate Glycogen Metabolism in Oleaginous Bacteria. Antonela E. Cereijo, et al. Front Microbiol. 2016;7:830. PMC4890535, F7
Pathway figure: Glycogen metabolism integrated to glycolytic pathways and TAG biosynthesis in the oleaginous R
